# WNT7B
Organism: Homo sapiens
Protein name: Protein Wnt-7b

Receptors in cell-cell communication lists:
FZD10 (Frizzled-10): listed by Baccin 2019 (via LIANA), CellCall (via LIANA), CellPhoneDB (via LIANA), CellTalkDB, ConnectomeDB2025, EMBRACE (via LIANA), HPMR (via LIANA), LRdb, NicheNet v1, NicheNet v2, OmniPath ligrecextra, Pavlicev 2017, Qiao 2014, Ramilowski 2015, connectomeDB2020, iTALK; secreted ligand; inferred from the human pair; literature supported; stimulation; PMID 26198319, 32196115, 32103204, 15923619, 29844390
FZD1 (Frizzled-1): listed by Baccin 2019 (via LIANA), CellCall (via LIANA), CellPhoneDB (via LIANA), CellTalkDB, ConnectomeDB2025, EMBRACE (via LIANA), LRdb, NicheNet v1, NicheNet v2, OmniPath ligrecextra, Pavlicev 2017, Qiao 2014, Ramilowski 2015, connectomeDB2020, iTALK; secreted ligand; literature supported; stimulation; PMID 15923619, 28733458
LRP5 (Low-density lipoprotein receptor-related protein 5): listed by Baccin 2019 (via LIANA), CellCall (via LIANA), CellTalkDB, ConnectomeDB2025, EMBRACE (via LIANA), HPMR (via LIANA), LRdb, NicheNet v1, NicheNet v2, OmniPath ligrecextra, Ramilowski 2015, connectomeDB2020, iTALK; secreted ligand; literature supported; stimulation; PMID 15923619, 33545636, 15578921
FZD4 (Frizzled-4): listed by CellCall (via LIANA), CellPhoneDB (via LIANA), CellTalkDB, ConnectomeDB2025, LRdb, NicheNet v1, NicheNet v2, connectomeDB2020; secreted ligand; predicted; PMID 24032637, 28733458
FZD1+LRP6: listed by CellCall (via LIANA), CellChatDB (via LIANA), CellChatDB v2, Cellinker (via LIANA), ICELLNET v2, LIANA consensus, OmniPath ligrecextra; WNT signalling; secreted signaling; KEGG: hsa04310; Wnt pathway; PMID 23209147, 28733458, 15923619
FZD10+LRP6: listed by CellCall (via LIANA), CellChatDB (via LIANA), CellChatDB v2, Cellinker (via LIANA), ICELLNET v2, LIANA consensus, OmniPath ligrecextra; WNT signalling; secreted signaling; KEGG: hsa04310; Wnt pathway; PMID 23209147, 28733458, 15923619
FZD2+LRP6: listed by CellCall (via LIANA), CellChatDB (via LIANA), CellChatDB v2, Cellinker (via LIANA), ICELLNET v2, LIANA consensus, OmniPath ligrecextra; WNT signalling; secreted signaling; KEGG: hsa04310; Wnt pathway; PMID 23209147, 28733458
FZD4+LRP6: listed by CellCall (via LIANA), CellChatDB (via LIANA), CellChatDB v2, Cellinker (via LIANA), ICELLNET v2, LIANA consensus, OmniPath ligrecextra; WNT signalling; secreted signaling; KEGG: hsa04310; Wnt pathway; PMID 23209147, 24032637, 35303793
FZD5+LRP6: listed by CellCall (via LIANA), CellChatDB (via LIANA), CellChatDB v2, Cellinker (via LIANA), ICELLNET v2, LIANA consensus, OmniPath ligrecextra; WNT signalling; secreted signaling; KEGG: hsa04310; Wnt pathway; PMID 23209147, 28733458
FZD7+LRP6: listed by CellCall (via LIANA), CellChatDB (via LIANA), CellChatDB v2, Cellinker (via LIANA), ICELLNET v2, LIANA consensus, OmniPath ligrecextra; WNT signalling; secreted signaling; KEGG: hsa04310; Wnt pathway; PMID 23209147, 28733458
FZD8+LRP6: listed by CellCall (via LIANA), CellChatDB (via LIANA), CellChatDB v2, Cellinker (via LIANA), ICELLNET v2, LIANA consensus, OmniPath ligrecextra; WNT signalling; secreted signaling; KEGG: hsa04310; Wnt pathway; PMID 23209147, 28733458
FZD1+LRP5: listed by CellCall (via LIANA), CellChatDB (via LIANA), CellChatDB v2, ICELLNET v2, LIANA consensus, OmniPath ligrecextra; WNT signalling; secreted signaling; KEGG: hsa04310; Wnt pathway; PMID 23209147, 28733458
FZD10+LRP5: listed by CellCall (via LIANA), CellChatDB (via LIANA), CellChatDB v2, ICELLNET v2, LIANA consensus, OmniPath ligrecextra; WNT signalling; secreted signaling; KEGG: hsa04310; Wnt pathway; PMID 23209147, 28733458
FZD2+LRP5: listed by CellCall (via LIANA), CellChatDB (via LIANA), CellChatDB v2, ICELLNET v2, LIANA consensus, OmniPath ligrecextra; WNT signalling; secreted signaling; KEGG: hsa04310; Wnt pathway; PMID 23209147, 28733458
FZD3+LRP6: listed by CellCall (via LIANA), CellChatDB (via LIANA), CellChatDB v2, Cellinker (via LIANA), LIANA consensus, OmniPath ligrecextra; WNT signalling; secreted signaling; KEGG: hsa04310; PMID 23209147
FZD4+LRP5: listed by CellCall (via LIANA), CellChatDB (via LIANA), CellChatDB v2, ICELLNET v2, LIANA consensus, OmniPath ligrecextra; WNT signalling; secreted signaling; KEGG: hsa04310; Wnt pathway; PMID 23209147, 24032637, 35303793
FZD5+LRP5: listed by CellCall (via LIANA), CellChatDB (via LIANA), CellChatDB v2, ICELLNET v2, LIANA consensus, OmniPath ligrecextra; WNT signalling; secreted signaling; KEGG: hsa04310; Wnt pathway; PMID 23209147, 28733458
FZD6+LRP6: listed by CellCall (via LIANA), CellChatDB (via LIANA), CellChatDB v2, Cellinker (via LIANA), LIANA consensus, OmniPath ligrecextra; WNT signalling; secreted signaling; KEGG: hsa04310; PMID 23209147
FZD7+LRP5: listed by CellCall (via LIANA), CellChatDB (via LIANA), CellChatDB v2, ICELLNET v2, LIANA consensus, OmniPath ligrecextra; WNT signalling; secreted signaling; KEGG: hsa04310; Wnt pathway; PMID 23209147, 28733458
FZD8+LRP5: listed by CellCall (via LIANA), CellChatDB (via LIANA), CellChatDB v2, ICELLNET v2, LIANA consensus, OmniPath ligrecextra; WNT signalling; secreted signaling; KEGG: hsa04310; Wnt pathway; PMID 23209147, 28733458
FZD9+LRP5: listed by CellCall (via LIANA), CellChatDB (via LIANA), CellChatDB v2, Cellinker (via LIANA), LIANA consensus, OmniPath ligrecextra; WNT signalling; secreted signaling; KEGG: hsa04310; PMID 23209147, 15923619
FZD9+LRP6: listed by CellCall (via LIANA), CellChatDB (via LIANA), CellChatDB v2, Cellinker (via LIANA), LIANA consensus, OmniPath ligrecextra; WNT signalling; secreted signaling; KEGG: hsa04310; PMID 23209147
FZD3+LRP5: listed by CellCall (via LIANA), CellChatDB (via LIANA), CellChatDB v2, LIANA consensus, OmniPath ligrecextra; WNT signalling; secreted signaling; KEGG: hsa04310; PMID 23209147
FZD6+LRP5: listed by CellCall (via LIANA), CellChatDB (via LIANA), CellChatDB v2, LIANA consensus, OmniPath ligrecextra; WNT signalling; secreted signaling; KEGG: hsa04310; PMID 23209147
ADGRA2 (Adhesion G protein-coupled receptor A2): listed by Cellinker (via LIANA), ConnectomeDB2025, LIANA consensus, NicheNet v2; PMID 28289266, 30304675
FZD5 (Frizzled-5): listed by CellCall (via LIANA), ConnectomeDB2025, NicheNet v2, connectomeDB2020; secreted ligand; PMID 28733458, 27869803
FZD8 (Frizzled-8): listed by CellCall (via LIANA), ConnectomeDB2025, NicheNet v2, connectomeDB2020; secreted ligand; PMID 28733458
TMED5 (Transmembrane emp24 domain-containing protein 5): listed by CellTalkDB, LIANA consensus, NicheNet v2; PMID 30394198
FZD2 (Frizzled-2): listed by ConnectomeDB2025, NicheNet v2; PMID 28733458
FZD3 (Frizzled-3): listed by NicheNet v1, NicheNet v2; predicted
FZD7 (Frizzled-7): listed by ConnectomeDB2025, NicheNet v2; inferred from the human pair; PMID 29898920
LRP6 (Low-density lipoprotein receptor-related protein 6): listed by ConnectomeDB2025, NicheNet v2; PMID 20713706, 33545636
ADGRA2+RECK+FZD5+LRP5: listed by ICELLNET v2; Wnt pathway; PMID 30026314
ADGRA2+RECK+FZD5+LRP6: listed by ICELLNET v2; Wnt pathway; PMID 30026314
CER1 (Cerberus): listed by CellPhoneDB v5; Signaling by WNT inhibition; ligand-ligand; inhibitory; PMID 10067895
FRZB (Secreted frizzled-related protein 3): listed by CellPhoneDB v5; Signaling by WNT inhibition; ligand-ligand; inhibitory; PMID 12775774
FZD6 (Frizzled-6): listed by NicheNet v2
FZD9 (Frizzled-9): listed by NicheNet v2
LRP5+FZD1: listed by CellPhoneDB v5; Signaling by WNT; ligand-receptor; PMID 24032637
LRP5+FZD10: listed by CellPhoneDB v5; Signaling by WNT; ligand-receptor; PMID 24032637
LRP5+FZD2: listed by CellPhoneDB v5; Signaling by WNT; ligand-receptor; PMID 24532711
LRP5+FZD3: listed by CellPhoneDB v5; Signaling by WNT; ligand-receptor; PMID 24532711
LRP5+FZD4: listed by CellPhoneDB v5; Signaling by WNT; ligand-receptor; PMID 24032637
LRP5+FZD5: listed by CellPhoneDB v5; Signaling by WNT; ligand-receptor; PMID 24532711
LRP5+FZD6: listed by CellPhoneDB v5; Signaling by WNT; ligand-receptor; PMID 24532711
LRP5+FZD7: listed by CellPhoneDB v5; Signaling by WNT; ligand-receptor; PMID 24532711
LRP5+FZD8: listed by CellPhoneDB v5; Signaling by WNT; ligand-receptor; PMID 24532711
LRP5+FZD9: listed by CellPhoneDB v5; Signaling by WNT; ligand-receptor; PMID 24532711
LRP6+FZD1: listed by CellPhoneDB v5; Signaling by WNT; ligand-receptor; PMID 24032637
LRP6+FZD10: listed by CellPhoneDB v5; Signaling by WNT; ligand-receptor; PMID 24032637
LRP6+FZD2: listed by CellPhoneDB v5; Signaling by WNT; ligand-receptor; PMID 24532711
LRP6+FZD3: listed by CellPhoneDB v5; Signaling by WNT; ligand-receptor; PMID 24532711
LRP6+FZD4: listed by CellPhoneDB v5; Signaling by WNT; ligand-receptor; PMID 24032637
LRP6+FZD5: listed by CellPhoneDB v5; Signaling by WNT; ligand-receptor; PMID 24532711
LRP6+FZD6: listed by CellPhoneDB v5; Signaling by WNT; ligand-receptor; PMID 24532711
LRP6+FZD7: listed by CellPhoneDB v5; Signaling by WNT; ligand-receptor; PMID 24532711
LRP6+FZD8: listed by CellPhoneDB v5; Signaling by WNT; ligand-receptor; PMID 24532711
LRP6+FZD9: listed by CellPhoneDB v5; Signaling by WNT; ligand-receptor; PMID 24532711
RECK (Reversion-inducing cysteine-rich protein with Kazal motifs): listed by ConnectomeDB2025; PMID 30304675
SFRP1 (Secreted frizzled-related protein 1): listed by CellPhoneDB v5; Signaling by WNT inhibition; ligand-ligand; inhibitory; PMID 12775774
SFRP2 (Secreted frizzled-related protein 2): listed by CellPhoneDB v5; Signaling by WNT inhibition; ligand-ligand; inhibitory; PMID 12775774
SFRP4 (Secreted frizzled-related protein 4): listed by CellPhoneDB v5; Signaling by WNT inhibition; ligand-ligand; inhibitory; PMID 12775774
SFRP5 (Secreted frizzled-related protein 5): listed by CellPhoneDB v5; Signaling by WNT inhibition; ligand-ligand; inhibitory; PMID 12775774
WIF1 (Wnt inhibitory factor 1): listed by CellPhoneDB v5; Signaling by WNT inhibition; ligand-ligand; inhibitory; PMID 12775774